MNXR156825: Exchange of HisCysCys

Reaction: Histidyl-Cystyl-Cysteine [side 1] = Histidyl-Cystyl-Cysteine [side 2]
Mass and charge balanced. Transport between compartments.

The same reaction in each source database:
- BiGG EX_hiscyscys_e (Exchange of HisCysCys): Histidyl-Cystyl-Cysteine [model boundary] = Histidyl-Cystyl-Cysteine [extracellular]
